WHI4 (SGD:S000002383)
Organism: Saccharomyces cerevisiae S288C
Type: Gene Ontology causal activity model

Annotated activities:
- WHI4 has mRNA binding [PMID 11290704]
- WHI4 acts in mRNA destabilization (input CLN3) [PMID 24386402]
- WHI4 acts in regulation of cell size [PMID 11290704]
Other statements:
- WHI4 (located in cytoplasm) [PMID 14562095]